TRNA-queuosine biosynthesis in Pseudomonas aeruginosa (strain UCBPP-PA14)

Class: tRNA modification

Member: S-adenosylmethionine:tRNA ribosyltransferase-isomerase, gene queA (PA14_14590), UniProt Q02RX8, EC 2.4.99.17
  7-aminomethyl-7-carbaguanosine(34) in tRNA + S-adenosyl-L-methionine = epoxyqueuosine(34) in tRNA + adenine + L-methionine + 2 H(+) [RHEA:32155]
  Location: Cytoplasm
  Function: Transfers and isomerizes the ribose moiety from AdoMet to the 7-aminomethyl group of 7-deazaguanine (preQ1-tRNA) to give epoxyqueuosine (oQ-tRNA).
  Evidence for the pathway: by sequence model
Member: NADPH-dependent 7-cyano-7-deazaguanine reductase, gene queF (PA14_27850), UniProt Q02NW3, EC 1.7.1.13
  7-aminomethyl-7-carbaguanine + 2 NADP(+) = 7-cyano-7-carbaguanine + 2 NADPH + 3 H(+) [RHEA:13409]
  Location: Cytoplasm
  Evidence for the pathway: by sequence model
Member: Queuine tRNA-ribosyltransferase, gene tgt (PA14_14600), UniProt Q02RX7, EC 2.4.2.29
  7-aminomethyl-7-carbaguanine + guanosine(34) in tRNA = 7-aminomethyl-7-carbaguanosine(34) in tRNA + guanine [RHEA:24104]
  Cofactors: Zn(2+)
  Function: Catalyzes the base-exchange of a guanine (G) residue with the queuine precursor 7-aminomethyl-7-deazaguanine (PreQ1) at position 34 (anticodon wobble position) in tRNAs with GU(N) anticodons (tRNA-Asp, -Asn, -His and -Tyr). Catalysis occurs through a double-displacement mechanism. The nucleophile active site attacks the C1' of nucleotide 34 to detach the guanine base from the RNA, forming a covalent enzyme-RNA intermediate. The proton acceptor active site deprotonates the incoming PreQ1, allowing a nucleophilic attack on the C1' of the ribose to form the product. After dissociation, two additional enzymatic reactions on the tRNA convert PreQ1 to queuine (Q), resulting in the hypermodified nucleoside queuosine (7-(((4,5-cis-dihydroxy-2-cyclopenten-1-yl)amino)methyl)-7-deazaguanosine).
  Evidence for the pathway: by sequence model
